MNXR170118: reaction in the MetaNetX namespace

Reaction: AH2 (MNXM1105763) + 2-(5Z,8Z,11Z,14Z)-eicosatetraenoyl-sn-glycero-3-phosphocholine (MNXM1369680) + O2 (MNXM735438) = A (MNXM35) + 2-[(15S)-hydroxy-(5Z,8Z,11Z,13E)-eicosatetraenoyl]-sn-glycero-3-phosphocholine (MNXM745323) + H2O (WATER)
Not balanced or not checked.
Compounds:
- AH2 (MNXM1105763; chebi:17499), H4*, charge 0, SMILES [H][*]([H])([H])[H]
- 2-(5Z,8Z,11Z,14Z)-eicosatetraenoyl-sn-glycero-3-phosphocholine (MNXM1369680; chebi:76079), C28H50NO7P, charge 0, SMILES CCCCC/C=C\C/C=C\C/C=C\C/C=C\CCCC(=O)O[C@H](CO)COP(=O)([O-])OCC[N+](C)(C)C
- O2 (MNXM735438; chebi:15379), O2, charge 0, SMILES O=O
- A (MNXM35; chebi:13193), H4*, charge 0, SMILES [H][*]([H])([H])[H]
- 2-[(15S)-hydroxy-(5Z,8Z,11Z,13E)-eicosatetraenoyl]-sn-glycero-3-phosphocholine (MNXM745323; chebi:137584), C28H50NO8P, charge 0, SMILES CCCCC[C@H](O)/C=C/C=C\C/C=C\C/C=C\CCCC(=O)O[C@H](CO)COP(=O)([O-])OCC[N+](C)(C)C
- H2O (WATER; mnx:WATER), H2O, charge 0, SMILES [H]O[H]

The same reaction in each source database:
- Rhea 53684: 2-(5Z,8Z,11Z,14Z)-eicosatetraenoyl-sn-glycero-3-phosphocholine + AH2 + O2 = 2-[(15S)-hydroxy-(5Z,8Z,11Z,13E)-eicosatetraenoyl]-sn-glycero-3-phosphocholine + A + H2O
